# PHB regulon

Organism: Arabidopsis thaliana
Source: ATRM (Arabidopsis Transcriptional Regulatory Map)

Activated targets (3):
- AS2 (AT1G65620), Lateral organ boundaries (LOB) domain family protein: PMID 14508003
- AFO (AT2G45190), Plant-specific transcription factor YABBY family protein: PMID 11525739
- ZPR3 (AT3G52770), binding protein: PMID 18408069

Repressed targets (2):
- WUS (AT2G17950), Homeodomain-like superfamily protein: PMID 17898423
- KAN (AT5G16560), Homeodomain-like superfamily protein: PMID 11525739, 12045283

Regulator gene: AT2G34710, Homeobox-leucine zipper family protein / lipid-binding START domain-containing protein
